SynGO synapse annotation of Rpl35a
GO-CAM causal activity model. Organism: Mus musculus.
Rationale: 18/5/2018 Pim rule: NAS_CPLX_1 rationale: Ribosomes are present in the axonal compartment (Fig.1, RL22 used as marker protein using the RiboTag mouse line; electron and fluorescence microscopy) and protein translation is shown to occur in this compartment (PMID:27321671). RL35A is a generally accepted constituent of the ribosome. No functions of RL35A are known independent from the ribosomal complex. Inference to term "translation (GO:0006412)" occurs_in "presynapse (GO:0098793)" is trivial. C_ref CC: SynGO ID #1681 ("presynaptic ribosome") P_inf CC: SynGO ID #3170 P_inf CC additional: - Distler et al.(2014), PMID:25211037, Table S1, prep:synapse Complex membership: RL35A protein is a fixed member of the 60S ribosomal subunit complex. - Shown in crystal structure (PMID:28138070, see Fig.1, name: el33) - GO annotations to "structural constituent of ribosome (GO:0003735)" (ISO and IEA). Experimental description: "In-depth protein profiling of the postsynaptic density from mouse hippocampus using data-independent acquisition proteomics."
Gene products: Rpl35a

Annotated activities:
1. activity of Rpl35a [PMID 25211037]
   part of: translation at presynapse [PMID 25211037]